EGFR monoclonal antibodies (MoABs) cetuximab/panitumab, and BRAF inhibitors in BRAF mutated colorectal cancer
The role of EGFR monoclonal antibodies (MoABs) cetuximab/panitumab, and BRAF inhibitors in BRAF mutated colorectal cancer. Shan Muhammad, et al. J Gastrointest Oncol. 2013 Mar;4(1):72-81. PMC3562627, F2

A. Inactivation of EGFR by anti-EGFR drugs does not inhibit the activation of RAS-MAPK pathway due to BRAF oncogene mutation, shown in red, which causes uncontrolled cellular proliferation, migration, and survival etc; B. Combination of cetuximab/panitumumab and BRAF inhibitor i.e., Vemurafenib PLX4030 inhibit the downstream signaling cascade, oncogenic proliferation and survival in BRAF mutated cells

Candidate Homo sapiens genes, from OCR of the figure and alias matching: EGFR, KRAS, BRAF
